Lipoprotein biosynthesis (signal peptide cleavage) in Shewanella baltica (strain OS195)

Class: Protein modification

Member: Lipoprotein signal peptidase, gene lspA (Sbal195_1157), UniProt A9L4U8, EC 3.4.23.36
  Release of signal peptides from bacterial membrane prolipoproteins. Hydrolyzes -Xaa-Yaa-Zaa-|-(S,diacylglyceryl)Cys-, in which Xaa is hydrophobic (preferably Leu), and Yaa (Ala or Ser) and Zaa (Gly or Ala) have small, neutral side chains.
  Location: Cell inner membrane; Multi-pass membrane protein
  Evidence for the pathway: by sequence model
